Occurrence of Cataracts
Key event 2083, AOP-Wiki

Level of organisation: Organ
Component: process eye opacity (MP:0009859), object Lens (FMA:58241), action increased
Upstream events: Deposition of Energy; Inadequate DNA repair; Increase, Oxidative Stress; Increased Modified Proteins; Increase, Cell Proliferation
Taxa (evidence): human (high), rat (high), mouse (high), rabbit (high), Monkey (moderate), Pig (moderate), guinea pig (moderate), rainbow trout (moderate)
Life stages: All life stages (high)
Sex: Female (high), Male (high)

Part of:
- Deposition of energy leading to occurrence of cataracts (AOP 478, as adverse outcome)

How it works:
Cataracts are a progressive condition in which the lens of the eye develops opacities and becomes cloudy, resulting in blurred vision as well as glare and haloes around lights (National Eye Institute, 2022). For this AOP, a cataract is defined when over 5% of the lens is opacified. It is one of the leading causes of blindness around the world (Raj et al., 2009; Liu et al., 2017), and surgery is currently the only cure.
The lens is a transparent, biconvex tissue located at the front of the eye. It is responsible for focusing light onto the retina, producing a clear image. However, under certain conditions, sections of the lens may develop small opacities, losing their transparency and resulting in blurred vision (Hildreth et al., 2009). As the lens has low metabolic and mitotic activity, there is very little tissue turnover. Therefore, damaged proteins that are not removed can accumulate over time contributing to opacities and formation of cataracts (Hamada, 2017).
A variety of factors are essential for maintaining the transparency of the lens, and therefore preventing cataracts. These include proper organization, development and balance of proteins such as crystallins (Hildreth et al., 2009; Ainsbury et al., 2016; Hamada, 2017; Wu et al., 2018), no organelles within the mature lens fiber cells (Pendergrass, 2010; Fujimichi et al., 2014; Hamada, 2017; Heitmancik & Shiels, 2015), and a low water content in the lens (Ainsbury et al., 2016). Genetic factors can also play a role, such as mutations in genes coding for molecular chaperones, growth factors, gap-junction proteins, intermediated filament proteins, membrane proteins, and RNA binding proteins (Hamada & Fujimichi, 2015; Lachke, 2022). When any of these factors are affected, it causes light scattering, which increases lens opacity, contributing to cataract formation and density.
In general, there are three main categories of cataract: pediatric, age-related and those secondary to other causes. Age-related cataracts are the most common and can be subdivided into nuclear, cortical, or posterior subcapsular cataracts (PSC) based on which portion of the lens becomes opaque. In nuclear cataracts the opacities are in the nucleus of the lens, in cortical cataracts they are in the cortex, and in posterior subcapsular cataracts they are located beneath the posterior capsule (Van Kuijk, 1991). Research has shown that posterior subcapsular (PSC) cataracts are a subtype of cataract that are most often found with ionizing radiation exposure. This may be due to radiation exposure causing the improperly differentiated lens epithelial cells (LECs) to leave the germinative zone (GZ) and migrate along the posterior capsule towards the center of the lens. As atypical lens fiber cells (LFCs), and atypical LECs accumulate in this area, they may cause the development of a PSC cataract (Loganovsky et al., 2020).
Cataracts can be diagnosed through several different methods and there is no universally accepted grading system. The most common grading systems are the Lens Opacities Classification System I, II, or III (LOC I, II, or III), the Modified Merriam-Focht Cataract Scoring System, and the slit lamp grading system. They classify cataracts on a scale of severity, which is often subjective, relying upon the examiner’s judgement. However, there are some methods such as Scheimpflug imaging which are less subjective as they measure lens density (Barraquer et al., 2017; Singh Grewal & Singh Grewal, 2012).

How it is measured or detected:
Listed below are common methods for detecting the KE, however there may be other comparable methods that are not listed.
Assay | Reference | Description | OECD Approved Assay
Lens opacification grading systems | Barraquer et al., 2017 | Systems used to classify the severity of cataracts. There are multiple types including: the Modified Merriam-Focht Cataract Scoring System, Lens Opacities Classification System III (LOC III), Word Health Organization Cataract Grading System, Lens Opacities Classification System I (LOCI), Lens Opacities Classification System II (LOC II), Wisconsin Clinical and Photographic Cataract Grading System, Wilmer Clinical and Photographic Grading System, Oxford Clinical Cataract Grading System, Age-Related Eye Disease Study, National Eye Institute Clinical Cataract Grading System, Japanese Cooperative Cataract Research Group Cataract Grading System | No
Slit Lamp Grading System | Barraquer et al., 2017; Robert & Alastair, 2017 | Measures the light intensity reflected from opacities in nuclear cataracts. This also includes various techniques such as retroillumination. | No
Microscopy Examination | Stirling and Griffiths, 1991 | Tests can help to examine interlocking processes and membrane architecture of lens. | No
Histological staining | Singh et al., 2003 | Uses dyes such as trypan blue to differentiate different parts of the lens. | No
Optical coherence tomography (OCT) | Sharma, 2016 | Optical signals are sent towards a tissue, where they either pass through or are reflected. These signals are then interpreted to build a spatial image of the tissue. | No
Scheimpflug imaging | Singh Grewal & Singh Grewal, 2012 | This technique allows for the photography of obliquely tilted specimens without losing focus. Cataract grading systems that utilize this principle include the Oxford Scheimpflug System, the Nidek EAS-1000, and the Zeiss Schfeimpflug video camera. | No

Taxonomic applicability:
Taxonomic applicability: This KE is relevant to any species requiring a clear lens for vision.
Life stage applicability: This key event can occur at any life stage; however, it is most common in older adults. Among humans, cataract changes usually begin after the age of 50 and become increasingly prevalent with age.
Sex applicability: The adverse outcome can develop in both sexes and is not sex-specific. Females, however, have a small increased background risk of cataracts (Ainsbury et al., 2016). They also have a higher risk for radiation-induced cataracts including PSC, cortical and nuclear cataracts (Choshi et al., 1983, Nakashima et al., 2006; Henderson et al., 2010; Dynlacht et al., 2011; Azizova et al. 2018; Little et al., 2018; Garrett et al., 2020).
Evidence for perturbation by prototypic stressors: A large body of evidence supports cataract induction via both ionizing and non-ionizing radiation. This includes X-rays, γ-rays, UV, neutrons, protons, β particles, and various heavy ions (56Fe, 40Ar, 12C, 20Ne, 224Ra, and He). Of these, X-rays and γ-rays are the best supported (Yang & Ainsworth, 1987; Chmelevsky, 1988l; Brenner et al., 1991; Fedorenko, 1995; Char et al., 1998; Nakashima et al., 2006; Worgul et al., 2007; Davis et al., 2010; Karatasakis et al., 2018; Garrett et al., 2020; Kang et al., 2020; McCarron et al., 2021).

References:
Ainsbury, E. A. et al. (2016), “Ionizing radiation induced cataracts: recent biological and mechanistic developments and perspectives for future research”, Mutation research. Reviews in mutation research, Vol. 770, Elsevier B.V., https://doi.org/10.1016/j.mrrev.2016.07.010
Barraquer, R. I. et al. (2017), “Validation of the nuclear cataract grading system BCN 10”, Ophthalmic Research, Vol. 57/4, Karger, https://doi.org/10.1159/000456720
Brenner, D. J. et al. (1991), “Accelerated heavy particles and the lens: VI. RBE studies at low doses”, Radiation Research, Vol. 128/1, Academic Press, Inc, United States, https://doi.org/10.2307/3578069
Char, D. H., S. M. Kroll, and J. Castro (1998), “Ten-year follow-up of helium ion therapy for uveal melanoma”, American Journal of Ophthalmology, Vol. 125/1, Elsevier Inc, New York, https://doi.org/10.1016/S0002-9394(99)80238-4
Chmelevsky, D et al. (1988), “An epidemiological assessment of lens opacifications that impaired vision in patients injected with radium-224”, Radiation Research, Vol. 115/2, Academic Press, Oak Brook, https://doi.org/10.2307/3577161
Choshi, K et al. (1983), “Ophthalmologic changes related to radiation exposure and age in adult health study sample, Hiroshima and Nagasaki”, Radiation Research, Vol. 96/3, Academic Press, Oak Brook, https://doi.org/10.2307/3576122
Davis, J. G et al. (2010), “Dietary supplements reduce the cataractogenic potential of proton and HZE-particle radiation in mice”, Radiation Research, Vol. 173/3, The Radiation Research Society, United States, https://doi.org/10.1667/RR1398.1
Dynlacht, J. R et al. (2011), “Age and hormonal status as determinants of cataractogenesis induced by ionizing radiation. I. Densely ionizing (high-LET) radiation”, Radiation Research, Vol. 175/1, The Radiation Research Society, United States, https://doi.org/10.1667/RR2319.1
Fujimichi, Y., N. Hamada and M. Duncan (2014), “Ionizing irradiation not only inactivates clonogenic potential in primary normal human diploid lens epithelial cells but also stimulates cell proliferation in a subset of this population”, PloS one, Vol. 9/5, Public Library of Science, United States, https://doi.org/10.1371/journal.pone.0098154
Garrett, J et al. (2020), “The protective effect of estrogen against radiation cataractogenesis is dependent upon the type of radiation”, Radiation Research, Vol. 194/5, Radiation Research Society, United States, https://doi.org/10.1667/RADE-20-00015.1
Hamada, N. (2015), “Role of carcinogenesis related mechanisms in cataractogenesis and its implications for ionizing radiation cataractogenesis.” Cancer letters, Vol. 368,2 . https://doi.org/10.1016/j.canlet.2015.02.017
Hamada, N. (2017), “Ionizing radiation sensitivity of the ocular lens and its dose rate dependence”, International journal of radiation biology, Vol. 93/10, Taylor & Francis, England, https://doi.org/10.1080/09553002.2016.1266407
Hausmann, J. C. et al. (2020), “Ophthalmic examination findings and intraocular pressure measurements in six species of Anura”, Journal of Zoo and Wildlife Medicine, Vol. 50/4, American Association of Zoo Veterinarians, United States, https://doi.org/10.1638/2019-0115
Henderson, M. A. et al. (2010), “Effects of estrogen and gender on cataractogenesis induced by high-let radiation” Radiation Research, Vol. 173/2, The Radiation Research Society, United States, https://doi.org/10.1667/RR1917.1
Hildreth, C. J., A. E. Burke, and R. M. Glass (2009), “Cataracts”, JAMA: the journal of the American Medical Association, Vol. 301/19, https://doi.org/10.1001/jama.301.19.2060
Kang, L. H. et al. (2020), “Ganoderic acid A protects lens epithelial cells from UVB irradiation and delays lens opacity”, Chinese Journal of Natural Medicines, Vol. 18/12, Elsevier B. V., China, https://doi.org/10.1016/S1875-5364(20)60037-1
Karatasakis, A. et al. (2018), “Radiation-associated lens changes in the cardiac catheterization laboratory: Results from the IC-CATARACT (CATaracts Attributed to Radiation in the CaTh lab) study”, Catheterization and Cardiovascular Interventions, Vol. 91/4, Wiley Subscription Services, United States, https://doi.org/10.1002/ccd.27173
Lachke, S. A. (2022), “RNA-binding proteins and post-transcriptional regulation in lens biology and cataract: mediating spatiotemporal expression of key factors that control the cell cycle, transcription, cytoskeleton and transparency”, Experimental Eye Research, Vol. 214, Elsevier Ltd, England, https://doi.org/10.1016/j.exer.2021.108889
Little, M. P. et al. (2018), “Occupational radiation exposure and risk of cataract incidence in a cohort of US radiologic technologists”, European Journal of Epidemiology, Vol. 33/12, Springer, https://doi.org/10.1007/s10654-018-0435-3.
Liu, Y. et al. (2017), “Cataracts”, The Lancet (British edition), Vol. 390/10094, Elsevier Ltd, England, https://doi.org/10.1016/S0140-6736(17)30544-5
Loganovsky. et al (2020),. “Radiation-Induced Cerebro-Ophthalmic Effects in Humans”,. Life (Basel, Switzerland), Vol10(4). https://doi.org/10.3390/life10040041
Loganovsky. eEt al (2021),. “Radiation-associated brain-ophthalmic effects in long-duration space missions”,. Revista Brasileira de Oftalmologia. Vol. 80. 10.37039/1982.8551.20210058.
McCarron, R. A. et al. (2021), “Radiation-induced lens opacity and cataractogenesis: a lifetime study using mice of varying genetic backgrounds”, Radiation research, Vol. 197/1, Radiation Research Society, United States, https://doi.org/10.1667/RADE-20-00266.1
Nakashima, E. et al. (2006), “A reanalysis of atomic-bomb cataract data, 2000-2002: A threshold analysis”, Health Physics, Vol. 90/2, Health Physics Society, Philadelphia, https://doi.org/10.1097/01.HP.0000175442.03596.63
National Eye Institute (2022), Cataracts, https://www.nei.nih.gov/learn-about-eye-health/eye-conditions-and-diseases/cataractshttps://www.nei.nih.gov/learn-about-eye-health/eye-conditions-and-diseases/cataracts (accessed November 29, 2022)
Pendergrass, W. et al. (2010), “X-ray induced cataract is preceded by LEC loss, and coincident with accumulation of cortical DNA, and ROS; similarities with age-related cataracts”, Molecular vision, Vol. 16, Molecular Vision, United States, pp. 1496-1513
Raj et al. (2009), “Post-operative capsular opacification”, Nepalese journal of ophthalmology, Nepal, https://doi.org/10.3126/nepjoph.v1i1.3673
Singh, A. J. et al. (2003), “A histological analysis of lens capsules stained with trypan blue doe capsulorrhexis in phacoemulsification cataract surgery”, Eye, Vol. 17/5, Springer Nature, London, https://doi.org/10.1038/sj.eye.6700440
Sing Grewal, D. and S. P. Singh Grewal (2012), “Clinical applications of Scheimpflug imaging in cataract surgery”, Saudi Journal of Ophthalmology, Vol. 26, Elsevier, pp. 25-32
Stirling, R.J. and P. G. Griffiths (1991), “Scanning EM studies of normal human lens fibres and fibres from nuclear cataracts”, Eye, Vol. 5/1, Springer Nature, London, https://doi.org/10.1038/eye.1991.17
Worgul, B. V et al. (2007), “Cataracts among Chernobyl clean-up workers: Implications regarding permissible eye exposures”, Radiation Research, Vol. 167/2, Radiation Research Society, Lawrence, https://doi.org/10.1667/RR0298.1
Wu, Shu-Yu et al. (2018), “Transgenic zebrafish models reveal distinct molecular mechanisms for cataract-linked αA-crystallin mutants”, PloS One, Vol. 13/11, Public Library of Science, United States, https://doi.org/10.1371/journal.pone.0207540
Yang, V. C. and E. J. Ainsworth (1987), “A histological study on the cataractogenic effects of heavy charged particles”, Vol. 11/1, National Science Council of the Republic of China, pp. 18-28